Organism: Homo sapiens
Source: Surfaceome, functional category of intercellular communication
Parent category: transporter

Members (6):
SLC10A1, SLC10A2, SLC10A3, SLC10A4, SLC10A5, SLC10A6

Category: slc10